Xyl-Glc-EGF-like-domain (cpd28352) in ModelSEED biochemistry

formula C14H24NO11R2, charge 1; SMILES *[NH2+][C@@H](CO[C@@H]1O[C@H](CO)[C@@H](O)[C@H](O[C@H]2OC[C@@H](O)[C@H](O)[C@H]2O)[C@H]1O)C(*)=O

Synonyms: Xyl-alpha(1-3)-Glc-beta-[EGF-like domain protein]; a [protein with EGF-like domain]-3-O-[alpha-D-xylosyl-(1->3)-beta-D-glucosyl]-L-serine

MetaCyc Xyl-Glc-EGF-like-domain

Formed in:
- UDP-xylose + Glc-EGF-like-domain <=> UDP + Xyl-Glc-EGF-like-domain (rxn21569, EC 2.4.2.42)
- UDP-xylose + a [protein with EGF-like domain]-3-O-(beta-D-glucosyl)-L-serine <=> UDP + H+ + Xyl-Glc-EGF-like-domain (rxn58220)
Consumed in:
- UDP-xylose + Xyl-Glc-EGF-like-domain <=> UDP + H+ (rxn58040)